# (22S)-Hydroxy-3-oxochol-4-en-24-oyl-CoA + NAD+ <=> 3,22-Dioxochol-4-en-24-oyl-CoA + NADH + H+
KEGG reaction R13470

Equation
(22S)-Hydroxy-3-oxochol-4-en-24-oyl-CoA + NAD+ <=> 3,22-Dioxochol-4-en-24-oyl-CoA + NADH + H+

Compounds
* NAD+ (C00003, C21H28N7O14P2)
* NADH (C00004, C21H29N7O14P2)
* H+ (C00080, H)
* (22S)-Hydroxy-3-oxochol-4-en-24-oyl-CoA (C23015, C45H70N7O19P3S)
* 3,22-Dioxochol-4-en-24-oyl-CoA (C23016, C45H68N7O19P3S)

Substrate-product pairs
* (22S)-Hydroxy-3-oxochol-4-en-24-oyl-CoA / 3,22-Dioxochol-4-en-24-oyl-CoA (RC00089)

Pathways
* Steroid degradation (map00984)
* Microbial metabolism in diverse environments (map01120)

Enzymes
* (EC 1.1.1.-)

Orthologs
* (22S)-hydroxy-3-oxochol-4-en-24-oyl-CoA dehydrogenase (chsB1, hsd4A, K28219)

Comment
* 22-hydroxy-3-oxochol-4-en-24-oyl-CoA dehydrogenase

References
* Yuan T et al. Enzymatic beta-Oxidation of the Cholesterol Side Chain in Mycobacterium tuberculosis  Bifurcates Stereospecifically at Hydration of 3-Oxo-cholest-4,22-dien-24-oyl-CoA. ACS Infect Dis 7:1739-1751 (2021) PMID:33826843
